methyl isocyanate (cpd33261) in ModelSEED biochemistry

formula C2H3NO, charge 0, mass 57.052; SMILES CN=C=O; InChIKey HAMGRBXTJNITHG-UHFFFAOYSA-N

MetaCyc CPD-18305

Formed in:
- (-)-cyclopenin <=> H+ + 2,3-dihydroxy-4-phenylquinoline + methyl isocyanate (rxn41357)
- (-)-4'-methoxycyclopenin <=> H+ + methyl isocyanate + 4'-methoxyviridicatin (rxn46589)
Consumed in:
- H2O + H+ + methyl isocyanate => CO2 + Methanamine (rxn59967)